Relations of Homo sapiens 6-lactoyl-5,6,7,8-tetrahydropterin in Recon X, through Pathway Commons
The pairs below are inferred automatically from reactions and complexes. Any citations are for those, not for the pair itself.

6-lactoyl-5,6,7,8-tetrahydropterin is produced from dyspropterin [PMID 1883349, 2511841].
6-lactoyl-5,6,7,8-tetrahydropterin is used to produce 5,6,7,8-tetrahydrobiopterin [PMID 1883349].